Bosentan
Mus musculus, Comparative Toxicogenomics Database, MeSH D000077300

Bosentan results in decreased expression of protein:
- Col1a2 (PMID 11729239)

Bosentan results in decreased expression of mRNA:
- Dlx6 (PMID 15063187)

Interactions in context:
- Bosentan inhibits the reaction [Doxorubicin results in increased expression of BAX protein] (PMID 17974986)
- Bosentan inhibits the reaction [Doxorubicin results in decreased expression of GATA4 mRNA] (PMID 17974986)
- Bosentan inhibits the reaction [Doxorubicin results in decreased expression of GATA4 protein] (PMID 17974986)
- Bosentan inhibits the reaction [Doxorubicin results in increased expression of TNF protein] (PMID 17974986)

Effects on cell and tissue processes:
- Bosentan results in decreased bile acid secretion, in Hepatocytes, Cells, Cultured (PMID 27160211)
- [Bosentan results in decreased bile acid secretion] which results in decreased secretion of Taurocholic Acid, in Hepatocytes, Cells, Cultured (PMID 27160211)
